HEATR6 (HEAT repeat containing 6)
Signalling relations curated in SPIKE. Organism: Homo sapiens.

Interacts with: DLG3 [PMID 16192269]; ARHGEF12 [PMID 16192269]; FRS2 [PMID 16192269]; MPDZ [PMID 16192269]; TNFRSF1B [PMID 14743216]; SNTB1 [PMID 16192269]; LIN7B [PMID 16192269]; ARHGEF11 [PMID 16192269]